MNXR118205: reaction in the MetaNetX namespace

Reaction: 4-hydroxyphenylacetonitrile (MNXM3751) + a reduced flavin (MNXM728238) + O2 (MNXM735438) = an oxidized flavin (MNXM729100) + (R)-4-hydroxymandelonitrile (MNXM97276) + H2O (WATER)
Not balanced or not checked.
Compounds:
- 4-hydroxyphenylacetonitrile (MNXM3751; chebi:16667), C8H7NO, charge 0, SMILES N#CCC1=CC=C(O)C=C1
- a reduced flavin (MNXM728238; chebi:62787), C12H11N4O2*, charge 0, SMILES [*]N1C2=CC(C)=C(C)C=C2NC2=C1NC(=O)NC2=O
- O2 (MNXM735438; chebi:15379), O2, charge 0, SMILES O=O
- an oxidized flavin (MNXM729100; chebi:60531), C12H8N4O2*, charge -1, SMILES [*]N1C2=CC(C)=C(C)C=C2N=C2C(=O)[N-]C(=O)N=C21
- (R)-4-hydroxymandelonitrile (MNXM97276; metacycM:CPD-14590), C8H7NO2, charge 0, SMILES N#C[C@H](O)C1=CC=C(O)C=C1
- H2O (WATER; mnx:WATER), H2O, charge 0, SMILES [H]O[H]

The same reaction in each source database:
- MetaCyc RXN-13622: (4-hydroxyphenyl)acetonitrile + a reduced [NADPH-hemoprotein reductase] + dioxygen => (R)-4-hydroxymandelonitrile + an oxidized [NADPH-hemoprotein reductase] + H2O
